RHEA:25686: O-phospho-L-seryl-tRNA:Cys-tRNA synthase

Enzyme classification: EC 2.5.1.73, O-phospho-L-seryl-tRNA:Cys-tRNA synthase
Equation: O-phospho-L-seryl-tRNA(Cys) + hydrogen sulfide + H(+) = L-cysteinyl-tRNA(Cys) + phosphate
Left side:
- O-phospho-L-seryl-tRNA(Cys): GENERIC:9719; reactive part 3'-(O-phosphonato-L-seryl)adenylyl group (CHEBI:78551)
- hydrogen sulfide [hydrosulfide]: CHEBI:29919; formula HS, charge -1; SMILES [SH-]
- H(+) [hydron]: CHEBI:15378; formula H, charge 1; SMILES [H+]
Right side:
- L-cysteinyl-tRNA(Cys): GENERIC:9679; reactive part 3'-(L-cysteinyl)adenylyl group (CHEBI:78517)
- phosphate [hydrogenphosphate]: CHEBI:43474; formula HO4P, charge -2; SMILES O=P([O-])([O-])O
Reaction SMILES (left to right): *P(=O)([O-])OC[C@H]1O[C@@H](N2C=NC3=C2N=CN=C3N)[C@H](O)[C@@H]1OC(=O)[C@@H]([NH3+])COP(=O)([O-])[O-].[H][S-].[H+]>>*P(=O)([O-])OC[C@H]1O[C@@H](N2C=NC3=C2N=CN=C3N)[C@H](O)[C@@H]1OC(=O)[C@@H]([NH3+])CS.O=P([O-])([O-])O
Status: approved, chemically balanced.
Gene Ontology function: GO:0043766 Sep-tRNA:Cys-tRNA synthase activity
Cross-references: MetaCyc RXN-10719; KEGG R08577

Enzymes curated in Swiss-Prot (26 proteins, 20 organisms):
- Methanocaldococcus jannaschii (strain ATCC 43067 / DSM 2661 / JAL-1 / JCM 10045 / NBRC 100440) (Methanococcus jannaschii): pscS, O-phospho-L-seryl-tRNA:Cys-tRNA synthase (Q59072; physiological direction left-to-right; experimental; PMID:15790858)
- Archaeoglobus fulgidus (strain ATCC 49558 / DSM 4304 / JCM 9628 / NBRC 100126 / VC-16): AF_0181, O-phospho-L-seryl-tRNA:Cys-tRNA synthase 2 (O30056; by sequence model); AF_0028, O-phospho-L-seryl-tRNA:Cys-tRNA synthase 1 (O30207)
- Methanocella arvoryzae (strain DSM 22066 / NBRC 105507 / MRE50): UNCMA_08720, O-phospho-L-seryl-tRNA:Cys-tRNA synthase 1 (Q0W2L3; by sequence model); UNCMA_14250, O-phospho-L-seryl-tRNA:Cys-tRNA synthase 2 (Q0W486; by sequence model)
- Methanococcoides burtonii (strain DSM 6242 / NBRC 107633 / OCM 468 / ACE-M): Mbur_1440, O-phospho-L-seryl-tRNA:Cys-tRNA synthase 2 (Q12W26; by sequence model); Mbur_0796, O-phospho-L-seryl-tRNA:Cys-tRNA synthase 1 (Q12XS4; by sequence model)
- Methanococcus aeolicus (strain ATCC BAA-1280 / DSM 17508 / OCM 812 / Nankai-3): Maeo_0681, O-phospho-L-seryl-tRNA:Cys-tRNA synthase (A6UUU3; by sequence model)
- Methanococcus maripaludis (strain C5 / ATCC BAA-1333): MmarC5_0351, O-phospho-L-seryl-tRNA:Cys-tRNA synthase (A4FWT8; by sequence model)
- Methanococcus maripaludis (strain C6 / ATCC BAA-1332): MmarC6_1433, O-phospho-L-seryl-tRNA:Cys-tRNA synthase (A9AA73; by sequence model)
- Methanococcus maripaludis (strain C7 / ATCC BAA-1331): MmarC7_0486, O-phospho-L-seryl-tRNA:Cys-tRNA synthase (A6VGH9; by sequence model)
- Methanococcus maripaludis (strain DSM 14266 / JCM 13030 / NBRC 101832 / S2 / LL): MMP1240, O-phospho-L-seryl-tRNA:Cys-tRNA synthase (Q6LXV6; by sequence model)
- Methanococcus vannielii (strain ATCC 35089 / DSM 1224 / JCM 13029 / OCM 148 / SB): Mevan_0554, O-phospho-L-seryl-tRNA:Cys-tRNA synthase (A6UPN9; by sequence model)
- Methanocorpusculum labreanum (strain ATCC 43576 / DSM 4855 / Z): Mlab_0348, O-phospho-L-seryl-tRNA:Cys-tRNA synthase 1 (A2SQB8; by sequence model); Mlab_1214, O-phospho-L-seryl-tRNA:Cys-tRNA synthase 2 (A2SSS7; by sequence model)
- Methanoculleus marisnigri (strain ATCC 35101 / DSM 1498 / JR1): Memar_1614, O-phospho-L-seryl-tRNA:Cys-tRNA synthase (A3CVZ3; by sequence model)
- Methanopyrus kandleri (strain AV19 / DSM 6324 / JCM 9639 / NBRC 100938): MK0229, O-phospho-L-seryl-tRNA:Cys-tRNA synthase (Q8TYR3; by sequence model)
- Methanoregula boonei (strain DSM 21154 / JCM 14090 / 6A8): Mboo_1050, O-phospho-L-seryl-tRNA:Cys-tRNA synthase 1 (A7I757; by sequence model); Mboo_2045, O-phospho-L-seryl-tRNA:Cys-tRNA synthase 2 (A7I9Z8; by sequence model)
- Methanosarcina acetivorans (strain ATCC 35395 / DSM 2834 / JCM 12185 / C2A): MA_0722, O-phospho-L-seryl-tRNA:Cys-tRNA synthase (Q8TSS3; by sequence model)
- Methanosarcina barkeri (strain Fusaro / DSM 804): Mbar_A1638, O-phospho-L-seryl-tRNA:Cys-tRNA synthase (Q46C09; by sequence model)
- Methanosarcina mazei (strain ATCC BAA-159 / DSM 3647 / Goe1 / Go1 / JCM 11833 / OCM 88) (Methanosarcina frisia): MM_1881, O-phospho-L-seryl-tRNA:Cys-tRNA synthase (Q8PVS9; by sequence model)
- Methanospirillum hungatei JF-1 (strain ATCC 27890 / DSM 864 / NBRC 100397 / JF-1): Mhun_0071, O-phospho-L-seryl-tRNA:Cys-tRNA synthase 1 (Q2FLN5; by sequence model); Mhun_2180, O-phospho-L-seryl-tRNA:Cys-tRNA synthase 2 (Q2FTY4; by sequence model)
- Methanothermobacter thermautotrophicus (strain ATCC 29096 / DSM 1053 / JCM 10044 / NBRC 100330 / Delta H) (Methanobacterium thermoautotrophicum): MTH_1067, O-phospho-L-seryl-tRNA:Cys-tRNA synthase (O27139; by sequence model)
- Methanothrix thermoacetophila (strain DSM 6194 / JCM 14653 / NBRC 101360 / PT) (Methanosaeta thermophila): Mthe_0102, O-phospho-L-seryl-tRNA:Cys-tRNA synthase (A0B5D0; by sequence model)

Literature: PMID:18559341, PMID:17512006, PMID:17142313
